Pathway: ppGpp biosynthesis
Organism: Yersinia pestis

Class: Purine metabolism

Sub-pathway: ppGpp from GTP
Step 2 of 2: Guanosine-5'-triphosphate,3'-diphosphate pyrophosphatase, gene gppA (YPO3870), UniProt Q74R94, EC 3.6.1.40
  guanosine 3'-diphosphate 5'-triphosphate + H2O = guanosine 3',5'-bis(diphosphate) + phosphate + H(+) [RHEA:13073]
  Function: Catalyzes the conversion of pppGpp to ppGpp. Guanosine pentaphosphate (pppGpp) is a cytoplasmic signaling molecule which together with ppGpp controls the 'stringent response', an adaptive process that allows bacteria to respond to amino acid starvation, resulting in the coordinated regulation of numerous cellular activities.
  Evidence for the pathway: by sequence model
